Pathway figure: Hypoxia-sensing pathway
Paper: Mutations of von Hippel-Lindau Tumor-Suppressor Gene and Congenital Polycythemia. Yves Pastore, et al. Am J Hum Genet. 2003 Aug;73(2):412-419. PMC1180379, F1

Caption: Hypoxia-sensing pathway. The hypoxia-inducible factor 1α (HIF-1α) is a master regulator of hypoxia. In normoxia, HIF-1α is hydroxylated by proline hydroxylase; pVHL binds to the hydroxylated form of HIF-1α and serves as the recognition component of an E3-ubiquitin ligase complex that comprises elongins B (B) and C (C), Cullin 2, and ring-box 1; this includes a proteosomal degradation of HIF-1α. In hypoxia, HIF-1α accumulates and forms a heterodimer with HIF-1β that will bind to hypoxia-responsive elements (HRE) and leads to an increased synthesis of the related hypoxia-responsive genes, such as EPO, vascular endothelial growth factor (VEGF), glucose transporter 1 (Glut1), phospho-glycerate kinase (PGK), transferrin and its receptor, and other genes.
